(-)-pluviatolide 4-O-methyltransferase
KEGG ortholog K21203
Symbol: OMT3
EC: 2.1.1.323

## Reactions catalysed
* S-Adenosyl-L-methionine + Pluviatolide <=> S-Adenosyl-L-homocysteine + Bursehernin (R11230)

## Pathways
* Biosynthesis of various plant secondary metabolites (map00999)
* Metabolic pathways (map01100)
* Biosynthesis of secondary metabolites (map01110)

## Modules
* Podophyllotoxin biosynthesis, coniferyl alcohol => podophyllotoxin (M00902)

## Functional classification
* Enzymes > 2. Transferases > 2.1  Transferring one-carbon groups > 2.1.1  Methyltransferases > 2.1.1.323  (-)-pluviatolide 4-O-methyltransferase

## References
* Lau W and Sattely ES. Six enzymes from mayapple that complete the biosynthetic pathway to the etoposide aglycone. Science 349:1224-8 (2015) doi:10.1126/science.aac7202
